Automatic matches of the figure's words to Homo sapiens gene names (unchecked): GSDMC, GZMB, GZMA, GSDMD, GSDMB

Caption: Schematic diagram of the pyroptosis pathways. Classical pyroptosis pathway: PAMPs and DAMPs activate inflammasomes and caspase-1. Caspase-1 cleaves GSDMD and pro-IL-1β/18. N-GSDMD perforates the cell membrane by forming nonselective pores, causing cell lysis and death. IL-1β/18 are released through the pores formed by N-GSDMD. Non-classical pyroptosis pathway: LPS derived from bacteria recognizes and activates caspase-11/4/5, leading to GSDMD cleavage, and triggering pyroptosis. In addition, caspase-4 also processes IL-18. GSDMC/E/B pathway: GSDMC: TNF-α induces the activation of caspase-8, which in turn cleaves GSDMD and GSDMC, triggering pyroptosis. GSDME: GzmB and caspase-3 cleave GSDME, triggering pyroptosis. GSDMB: GzmA and caspase-1/3/6/7 cleave GSDMB. In addition, the full length GSDMB enhances the caspase-4-mediated GSDMD cleavage to induce pyroptosis. Notes: ASC, apoptosis-associated speck-like protein containing a caspase recruitment domain; PAMP, pathogen-associated molecular pattern; DAMP, damage-associated molecular pattern; IL, interleukin; LPS, lipopolysaccharide; TNF-α, tumor necrosis factor-α; GzmA, granzyme A; GzmB, granzyme B
Paper: Pyroptosis in asthma: inflammatory phenotypes, immune and non-immune cells, and novel treatment approaches. Yuqiu Hao, et al. Front Pharmacol. 2024;15(NA). PMC11603363, F1
Pathway figure: Pyroptosis pathways
